Chorismate biosynthesis in Escherichia coli O17:K52:H18 (strain UMN026 / ExPEC)

Class: Metabolic intermediate biosynthesis

Sub-pathway: chorismate from D-erythrose 4-phosphate and phosphoenolpyruvate
Step 2 of 7: 3-dehydroquinate synthase, gene aroB (ECUMN_3847), UniProt B7NDZ3, EC 4.2.3.4
  7-phospho-2-dehydro-3-deoxy-D-arabino-heptonate = 3-dehydroquinate + phosphate [RHEA:21968]
  Cofactors: Co(2+), Zn(2+), NAD(+)
  Location: Cytoplasm
  Evidence for the pathway: by sequence model
Step 3 of 7: 3-dehydroquinate dehydratase, gene aroD (ECUMN_1982), UniProt B7N529, EC 4.2.1.10
  3-dehydroquinate = 3-dehydroshikimate + H2O [RHEA:21096]
  Evidence for the pathway: by sequence model
Step 4 of 7: Shikimate dehydrogenase (NADP(+)), gene aroE (ECUMN_3755), UniProt B7NDQ3, EC 1.1.1.25
  shikimate + NADP(+) = 3-dehydroshikimate + NADPH + H(+) [RHEA:17737]
  Function: Involved in the biosynthesis of the chorismate, which leads to the biosynthesis of aromatic amino acids. Catalyzes the reversible NADPH linked reduction of 3-dehydroshikimate (DHSA) to yield shikimate (SA).
  Evidence for the pathway: by sequence model
Step 4 of 7: Quinate/shikimate dehydrogenase, gene ydiB (ECUMN_1981), UniProt B7N528, EC 1.1.1.282
  L-quinate + NAD(+) = 3-dehydroquinate + NADH + H(+) [RHEA:22364]
  L-quinate + NADP(+) = 3-dehydroquinate + NADPH + H(+) [RHEA:18425]
  shikimate + NADP(+) = 3-dehydroshikimate + NADPH + H(+) [RHEA:17737]
  shikimate + NAD(+) = 3-dehydroshikimate + NADH + H(+) [RHEA:17741]
  Evidence for the pathway: by sequence model
Step 5 of 7: Shikimate kinase 1, gene aroK (ECUMN_3848), UniProt B7NDZ4, EC 2.7.1.71
  shikimate + ATP = 3-phosphoshikimate + ADP + H(+) [RHEA:13121]
  Cofactors: Mg(2+)
  Location: Cytoplasm
  Function: Catalyzes the specific phosphorylation of the 3-hydroxyl group of shikimic acid using ATP as a cosubstrate.
  Evidence for the pathway: by sequence model
Step 5 of 7: Shikimate kinase 2, gene aroL (ECUMN_0426), UniProt B7N8U0, EC 2.7.1.71
  shikimate + ATP = 3-phosphoshikimate + ADP + H(+) [RHEA:13121]
  Cofactors: Mg(2+)
  Location: Cytoplasm
  Function: Catalyzes the specific phosphorylation of the 3-hydroxyl group of shikimic acid using ATP as a cosubstrate.
  Evidence for the pathway: by sequence model
Step 6 of 7: 3-phosphoshikimate 1-carboxyvinyltransferase, gene aroA (ECUMN_1101), UniProt B7NAQ7, EC 2.5.1.19
  3-phosphoshikimate + phosphoenolpyruvate => 5-O-(1-carboxyvinyl)-3-phosphoshikimate + phosphate [RHEA:21256]
  Location: Cytoplasm
  Function: Catalyzes the transfer of the enolpyruvyl moiety of phosphoenolpyruvate (PEP) to the 5-hydroxyl of shikimate-3-phosphate (S3P) to produce enolpyruvyl shikimate-3-phosphate and inorganic phosphate.
  Evidence for the pathway: by sequence model
Step 7 of 7: Chorismate synthase, gene aroC (ECUMN_2669), UniProt B7N5U1, EC 4.2.3.5
  5-O-(1-carboxyvinyl)-3-phosphoshikimate = chorismate + phosphate [RHEA:21020]
  Cofactors: FMNH2
  Evidence for the pathway: by sequence model
